Ligand: Aimp1
Organism: Mus musculus
Protein name: Aminoacyl tRNA synthase complex-interacting multifunctional protein 1

Receptors in cell-cell communication lists:
- Ntrk1 (High affinity nerve growth factor receptor): listed by LIANA mouse consensus, NicheNet v1; predicted
- Amot (Angiomotin): listed by NicheNet v1; predicted
- Cul5 (Cullin-5): listed by NicheNet v1; predicted
- Fas (Tumor necrosis factor receptor superfamily member 6): listed by NicheNet v1; predicted
- Lrp5 (Low-density lipoprotein receptor-related protein 5): listed by NicheNet v1; predicted
- Mcc: listed by NicheNet v1; predicted
- Rack1 (Small ribosomal subunit protein RACK1): listed by NicheNet v1; predicted
- Rrbp1 (Ribosome-binding protein 1): listed by NicheNet v1; predicted